HNRNPH1 (Homo sapiens): relations recorded in PhosphoSitePlus

HNRNPH1 has its phosphorylation controlled by CDK2 [PMID 17287340, 17924679, 18187866, 18212344, 18220336, 18452278 and 59 more].